The Pore-forming Dermcidin (Dermcidin) Family (TC 1.C.108)
==========================================================

Transporter Classification Database family. Class 1: Channels/Pores; subclass 1.C: Pore-Forming Toxins (Proteins and Peptides). 6 transport systems.

1.C.108.1.1  Antimicrobial dermcidin, DCD. Based on 3-d structural data, dermcidin forms an architecture of high-conductance transmembrane channels, composed of zinc-connected trimers of antiparallel helix pairs. Molecular dynamics simulations elucidated the unusual membrane permeation pathway for ions and showed adjustment of the pore to various membranes (Song et al. 2013). DCD assembles in solution into a hexameric pre-channel complex before targeting the membrane and integration, the complex follows a deviation of the barrel stave model (Zeth and Sancho-Vaello 2017). The tilt angle and the conductance is determined by the membrane thickness and the cholesterol composition (Song et al. 2019). A soluble 48 residue fragment has been structurally characterized (PDB: 2KSG_A). Membrane interactions and pore formation have been investigated for α-helical AMPs leading to the formulation of three basic mechanistic models: the barrel stave, toroidal, and carpet models. Human cathelicidin (LL-37) and dermcidin (DCD) are α-helical, and their structures have been solved at atomic resolution. DCD assembles in solution into a hexameric pre-channel complex before actual membrane targeting and integration steps occur, and the complex follows a deviation of the barrel stave model (Zeth and Sancho-Vaello 2017).
Example: Dermcidin of Homo sapiens [Animals]
Substrates: ion
Protein: DCD (P81605) - Dermcidin - Homo sapiens (Human) - 1 TMS
Structures: 2KSG, 2YMK, 2NDK, 6SHK

1.C.108.2.1  Lacritin of 137 aas and 1 N-terminal TMS. The crystal structure is available for the C-terminal 48 aas (2KSG A).
Example: Lacritin of Pongo abelii [Animals]
Substrates: ion
Protein: H2NHK4 - Uncharacterized protein - Pongo abelii (Sumatran orangutan)

1.C.108.2.2  Extracellular glycoprotein lacritin-like isoform X2 of 111 aas and 1 N-terminal TMS.
Example: Lacritin-like peptide of Equus przewalskii
Substrates: inorganic ion
Protein: XP_008536754.1 - PREDICTED: extracellular glycoprotein lacritin-like isoform X2 - Equus przewalskii - 1 TMS

1.C.108.2.3  Extracellular glycoprotein lacritin isoform X1of 119 aas and 1 N-terminal TM
Example: Lacritin-like protein of Acinonyx jubatus
Protein: XP_014936466.1 - extracellular glycoprotein lacritin isoform X1 - Acinonyx jubatus

1.C.108.2.4  Extracellular glycoprotein lacritin of 109 aas and 1 N-terminal TMS.
Example: lacritin of Myotis lucifugus
Protein: XP_014317300.1 - extracellular glycoprotein lacritin - Myotis lucifugus

1.C.108.3.1  Hypothetical protein
Example: HP of Homo sapiens [Animals]
Protein: Q6UXR3 - KLIA6249 - Homo sapiens (Human)